AMP biosynthesis via de novo pathway in Borrelia turicatae (strain 91E135)

Class: Purine metabolism

Sub-pathway: AMP from IMP
Step 1 of 2: Adenylosuccinate synthetase, gene purA (BT0421B), UniProt A1QZK9, EC 6.3.4.4
  IMP + L-aspartate + GTP = N(6)-(1,2-dicarboxyethyl)-AMP + GDP + phosphate + 2 H(+) [RHEA:15753]
  Cofactors: Mg(2+)
  Location: Cytoplasm
  Function: Plays an important role in the de novo pathway of purine nucleotide biosynthesis. Catalyzes the first committed step in the biosynthesis of AMP from IMP.
  Evidence for the pathway: by sequence model
